PAX7 in Breast Cancer Prognosis and Its Mechanistic Involvement in the Wnt/B‐Catenin Pathway
The Role of PAX7 in Breast Cancer Prognosis and Its Mechanistic Involvement in the Wnt/β‐Catenin Pathway. Qidong Ge, et al. J Cell Mol Med. 2025 May;29(10). PMC12079090, F10

PAX7 knockdown inhibits the Wnt/β‐catenin signalling pathway and inhibits breast cancer proliferation and metastasis

Candidate Homo sapiens genes, from OCR of the figure and alias matching: CTNNB1, LRP5, LRP6, PAX7, CCND1
